Arteriovenous EC specification during embryonic development
Arterial versus venous endothelial cells. Nathaniel G. dela Paz, et al. Cell Tissue Res. ;335(1):5-16. PMC4105978, F3

Model of arteriovenous EC specification during embryonic development. Angioblasts derived from the lateral plate mesoderm (LPM) are specified into either arterial or venous ECs prior to migration to the midline where they form the dorsal aorta (DA) and posterior cardinal vein (PCV). Specification is initiated by the expression of sonic hedgehog (Shh) by the notochord (Nc) and floor plate of the neural tube (NT), with Shh then acting on the adjacent somites (S) to induce the expression of vascular endothelial growth factor (VEGF). In arterial-fated angioblasts, VEGF signaling via a VEGF receptor 2 (VEGFR2)/neuropilin 1 (NP-1) complex leads to the downstream activation of Notch and ERK signaling and the subsequent expression of the arterial marker ephrinB2. Foxc1 and Foxc2 (Foxc1/2) are transcriptional factors that control the expression of Notch components and therefore also promote arterial EC identity. In venous-fated angioblasts, COUP-TFII blocks NP-1 expression, which prevents Notch and ERK activation, and the venous marker EphB4 is expressed. Activation of the PI3K/AKT pathway also blocks ERK, which represses arterial EC fate. Adapted from and
